GMP biosynthesis in Staphylococcus aureus (strain MRSA252)

Class: Purine metabolism

Sub-pathway: GMP from XMP (L-Gln route)
Step 1 of 1: GMP synthase [glutamine-hydrolyzing], gene guaA (SAR0409), UniProt Q6GJQ6, EC 6.3.5.2
  XMP + L-glutamine + ATP + H2O = GMP + L-glutamate + AMP + diphosphate + 2 H(+) [RHEA:11680]
  Function: Catalyzes the synthesis of GMP from XMP.
  Evidence for the pathway: by sequence model
